CNOT3 (Homo sapiens): relations recorded in Comparative Toxicogenomics Database
This database curates links between chemicals and genes. Its gene-to-gene pairs are inferred by rule, often only because both genes are linked to the same chemical, so the cited papers may not show a direct effect.

CNOT3 has its expression controlled by NOG [PMID 27188386].
CNOT3 is affected by CGP 52608 [PMID 28238834]; FR900359 [PMID 37730182]; Mercury [PMID 19937285]; N(alpha)-methyl-L-tryptophan [PMID 31054353]; Vincristine [PMID 23649840]; acrolein [PMID 32845096]; atrazine [PMID 22378314]; benzo[a]pyrene [PMID 20106945, 27901495]; benzo[a]pyrene diol epoxide I [PMID 20018196]; benzo[e]pyrene [PMID 30157460]; dicrotophos [PMID 28302478]; dorsomorphin [PMID 27188386]; entinostat [PMID 26272509, 27188386]; haloperidol [PMID 34122009]; ivermectin [PMID 32959892]; lead(0) [PMID 28903495]; methapyrilene [PMID 30157460]; methylmercury chloride [PMID 23179753, 26272509, 27188386]; oxaliplatin [PMID 17762391]; ozone [PMID 32845096]; testosterone enanthate [PMID 17440010]; trichostatin A [PMID 24935251]; urethane [PMID 28818685]; valproic acid [PMID 19136453, 21427059, 24383497, 24935251, 26272509, 27188386].
CNOT3 is in a complex with RORA.